Acetylcholine synthesis
Organism: Mus musculus. WikiPathways WP175.
This pathway was inferred from Homo sapiens pathway WP528(r29049)] with a 50% conversion rate.
Classified as: acetylcholine metabolic pathway

Acetylcholine is an important neurotransmitter. It can be rapidly released in the synaptic cleft upon activation of the neuron. In the synaptic cleft the compound is degraded rapidly into choline and acetate, this is essential for proper neuronal functioning. Choline and Acetate are taken up into the cytosol and recycled for the next activation.

How the pathway is wired:
- Pyruvate from Glycolysis is converted to Acetyl-CoA (catalysed by (Pdha2, Pdha1))
- Acetyl-CoA is converted to Acetylcholine (also taking part, side not shown in the drawing: Choline; catalysed by Chat)
- Acetylcholine is converted to Acetate + Choline (catalysed by Ache)
- Acetate is converted to Acetyl-CoA
- Phosphorylcholine is converted to Cytidine diphosphate choline (catalysed by Pcyt1a)
- Phosphorylcholine is converted to Choline
- Cytidine diphosphate choline is converted to Phosphatidylethanolamine
- Phosphatidylethanolamine is converted to Phosphatidylcholine (catalysed by Pemt)
- Phosphatidylcholine is converted to Glycerophosphocholine
- Glycerophosphocholine is converted to Choline
- Choline is converted to Choline + Phosphorylcholine

Members (7): Pcyt1a, Pdha2, Ache, Pdha1, Pemt, Chka, Chat

Compounds: Cytidine diphosphate choline (HMDB0001413), Phosphatidylethanolamine (HMDB0011420), Phosphorylcholine (HMDB0001565), Acetylcholine (HMDB0000895), Choline (HMDB0000097), Glycerophosphocholine (HMDB0000086), Phosphatidylcholine (HMDB0000564), Pyruvate from Glycolysis (HMDB0000243), Acetyl-CoA (HMDB0001206), Acetate (HMDB0000042)

References:
- Blusztajn JK et al. (1983) Choline and cholinergic neurons. Science. PMID 6867732